CAMP: innate immunity interactions
Curated in InnateDB. Organism: Homo sapiens.

- VDR, SMARCA2 and CEBPA form a complex at the CAMP promoter (physical association; CAMP DNA). chromatin immunoprecipitation assay, epithelial cell of lung, lung adenocarcinoma cell line, PMID 25078430